photosystem I 4.8kDa protein
KEGG ortholog K02702
Symbol: psaX

## Pathways
  Photosynthesis (map00195)
  Metabolic pathways (map01100)

## Functional classification
  KEGG Orthology (KO) > Brite Hierarchies > Protein families: metabolism > Photosynthesis proteins
  Photosynthesis proteins > Photosystem and electron transport system > Photosystem I (P700 chlorophyll a) [OT] > Other subunits in cyanobacteria
